4-hydroxybutanoyl-CoA dehydratase
Rhea reaction RHEA:26530

Enzyme classification: EC 4.2.1.120, 4-hydroxybutanoyl-CoA dehydratase
Equation: 4-hydroxybutanoyl-CoA = (2E)-butenoyl-CoA + H2O
Participants:
- 4-hydroxybutanoyl-CoA [4-hydroxybutyryl-CoA(4−)]: CHEBI:58574; formula C25H38N7O18P3S, charge -4; SMILES CC(C)(COP(=O)([O-])OP(=O)([O-])OC[C@H]1O[C@@H](n2cnc3c(N)ncnc32)[C@H](O)[C@@H]1OP(=O)([O-])[O-])[C@@H](O)C(=O)NCCC(=O)NCCSC(=O)CCCO
- (2E)-butenoyl-CoA [crotonoyl-CoA(4−)]: CHEBI:57332; formula C25H36N7O17P3S, charge -4; SMILES C/C=C/C(=O)SCCNC(=O)CCNC(=O)[C@H](O)C(C)(C)COP(=O)([O-])OP(=O)([O-])OC[C@H]1O[C@@H](n2cnc3c(N)ncnc32)[C@H](O)[C@@H]1OP(=O)([O-])[O-]
- H2O [water]: CHEBI:15377; formula H2O, charge 0; SMILES O
Reaction SMILES (left to right): CC(C)(COP(=O)([O-])OP(=O)([O-])OC[C@H]1O[C@@H](N2C=NC3=C2N=CN=C3N)[C@H](O)[C@@H]1OP(=O)([O-])[O-])[C@@H](O)C(=O)NCCC(=O)NCCSC(=O)CCCO>>C/C=C/C(=O)SCCNC(=O)CCNC(=O)[C@H](O)C(C)(C)COP(=O)([O-])OP(=O)([O-])OC[C@H]1O[C@@H](N2C=NC3=C2N=CN=C3N)[C@H](O)[C@@H]1OP(=O)([O-])[O-].[H]O[H]
Status: approved, chemically balanced.
Gene Ontology function: GO:0043721 4-hydroxybutanoyl-CoA dehydratase activity
Cross-references: KEGG R10782; MetaCyc RXN-8890

Enzymes curated in Swiss-Prot (1 proteins, 1 organisms):
- Clostridium aminobutyricum: abfD, 4-hydroxybutyryl-CoA dehydratase/vinylacetyl-CoA-Delta-isomerase (P55792; experimental; PMID:8344309)

Literature: PMID:8344309, PMID:8794752, PMID:2227355, PMID:18079405, PMID:15496473
